MNXR181426: alcohol dehydrogenase [NAD(P)+]

Reaction: NADH + H(+) + (11R)-dihydroartemisinic aldehyde = (2-trans,6-cis)-farnesol + NAD(+)
Mass and charge balanced.
Compounds:
- NADH (MNXM10; chebi:57945), C21H27N7O14P2, charge -2, SMILES NC(=O)C1=CN([C@@H]2O[C@H](COP(=O)([O-])OP(=O)([O-])OC[C@H]3O[C@@H](N4C=NC5=C4N=CN=C5N)[C@H](O)[C@@H]3O)[C@@H](O)[C@H]2O)C=CC1
- H(+) (MNXM1; mnx:PROTON), H, charge 1, SMILES [H+]
- (11R)-dihydroartemisinic aldehyde (MNXM9378; chebi:64691), C15H24O, charge 0, SMILES CC1=C[C@H]2[C@@H](CC1)[C@H](C)CC[C@H]2[C@@H](C)C=O
- (2-trans,6-cis)-farnesol (MNXM30559; chebi:35966), C15H26O, charge 0, SMILES CC(C)=CCC/C(C)=C\CC/C(C)=C/CO
- NAD(+) (MNXM8; chebi:57540), C21H26N7O14P2, charge -1, SMILES NC(=O)C1=CC=C[N+]([C@@H]2O[C@H](COP(=O)([O-])OP(=O)([O-])OC[C@H]3O[C@@H](N4C=NC5=C4N=CN=C5N)[C@H](O)[C@@H]3O)[C@@H](O)[C@H]2O)=C1
EC numbers: 1.1.1.71 (alcohol dehydrogenase [NAD(P)(+)])

The same reaction in each source database:
- ModelSEED rxn36093 (alcohol dehydrogenase [NAD(P)+]; ALCOHOL-DEHYDROGENASE-NADP+-RXN.c.metaexp.CPD-7558_CPD-9102_NAD_NADH; alcohol dehydrogenase [NAD(P)]; alcohol:NAD(P)+ oxidoreductase; aldehyde reductase (NADPH/NADH); retinal reductase): NAD + (2E,6Z)-3,7,11-trimethyldodeca-2,6,10-trien-1-ol = NADH + H+ + (11R)-dihydroartemisinic aldehyde
